Ortholog: D-ribulokinase
KEGG ortholog K00875
Symbol: rbtK, FGGY
EC: 2.7.1.47

## Reactions catalysed
  ATP + D-Ribulose <=> ADP + D-Ribulose 5-phosphate (R01526)

## Pathways
  Pentose and glucuronate interconversions (map00040)
  Metabolic pathways (map01100)

## Functional classification
  Enzymes > 2. Transferases > 2.7  Transferring phosphorus-containing groups > 2.7.1  Phosphotransferases with an alcohol group as acceptor > 2.7.1.47  D-ribulokinase

## Genes in model organisms
  Homo sapiens (human): FGGY
  Mus musculus (house mouse): Fggy
  Drosophila melanogaster (fruit fly): CG11594
  Saccharomyces cerevisiae (budding yeast): YDR109C
  Arabidopsis thaliana (thale cress): AT4G30310
  Rattus norvegicus (rat): Fggy
  Danio rerio (zebrafish): fggy
  Oryza sativa japonica (Japanese rice): 4328488

## Cross-references
  COG: COG1069
  GO: 0019150

## References
  Heuel H et al. Genes for D-arabinitol and ribitol catabolism from Klebsiella pneumoniae. Microbiology 144 ( Pt 6):1631-9 (1998) PMID:9639934
  Singh C et al. Molecular Identification of d-Ribulokinase in Budding Yeast and Mammals. J Biol Chem 292:1005-1028 (2017) doi:10.1074/jbc.M116.760744
